Organism: Drosophila melanogaster
Source: DroID transcription factor to gene interactions

Targets from REDfly-18-JAN-11 (1):
salm

Targets from modENCODE-24-JAN-11 (403):
Acer, ago, Akap200, Alh, alphaTub84B, amos, Ance, Apc2, aru, ato, Atpalpha, ave, Axn, Bacc, Bap55, bard, blot, bnb, bnk, bon, bowl, brat, Brd, Btk, C15,
cad, Caf1-180, CASK, CD98hc, CDase, CG10035, CG10492, CG10576, CG10581, CG10674, CG10979, CG11018, CG11498, CG11583, CG11703, CG11825, CG12420, CG12541, CG12581, CG12730, CG12863, CG12986, CG1316, CG13216, CG13217,
CG13384, CG13427, CG13428, CG13465, CG13653, CG13689, CG13711, CG13713, CG13716, CG13810, CG13876, CG13894, CG13921, CG14107, CG14111, CG14427, CG14505, CG14561, CG14915, CG15233, CG15382, CG1544, CG15480, CG15482, CG15533,
CG15534, CG15696, CG15876, CG15909, CG1662, CG16813, CG16815, CG16896, CG17068, CG17597, CG17786, CG18132, CG1958, CG2182, CG2218, CG2224, CG2915, CG30105, CG30161, CG30423, CG32037, CG32447, CG33474, CG3386, CG34117,
CG34179, CG34214, CG34224, CG34266, CG3597, CG42637, CG4440, CG4452, CG4455, CG4570, CG4611, CG4702, CG4951, CG5194, CG5938, CG6700, CG6966, CG7271, CG7387, CG7841, CG7884, CG8112, CG8260, CG8773, CG8929,
CG9775, CG9863, CG9997, CheA84a, chic, chif, CIAPIN1, cic, comm2, corto, Cpr60D, Cpr78Cc, CREG, Ctns, ctp, CycE, CycT, D, D2hgdh, Dab, dan, danr, Df31, Dhod, dib,
DIP2, Doc1, dome, Dph4, dpn, dpp, Dscam1, Dtg, dunk, E(spl)m4-BFM, ebd2, Edg78E, Egfr, egr, eIF1, elav, Elba2, Elba3, EloA, emc, Eogt, erm, f-cup, fax, FBgn0001981,
FBgn0004009, FBgn0005630, FBgn0014002, FBgn0262735, FBgn0265434, Fbxl7, fd19B, frma, fs(1)h, ftz, fwd, GalT1, gd, gdl, gdl-ORF39, geko, Gp150, grh, gsb, GstD11, gt, Gyc76C, Hacl, halo, ham,
hbn, hkb, HmgD, HmgZ, homer, Hs6st, hth, hts, ImpE2, inaE, insv, IntS8, inv, Inx2, Inx3, IPIP, Ir68a, jbug, jigr1, jing, kdn, kis, kmr, koi, KP78a,
ktub, kuk, l(1)G0289, l(1)sc, Lapsyn, Larp4B, Lasp, Ldh, Lhr, link, Liprin-alpha, lncRNA:CR30055, lobo, lolal, ltl, mas, Mdr49, MED25, mei-S332, Mgat2, mgl, milt, miple2, mir-10, Mppe,
mRpL4, msi, msl-2, mute, mys, N, ND-19, ND-20L, ND-MNLL, ND-PDSW, Nek2, Nep7, Nin, ninaB, nito, noc, Nprl3, Nrt, numb, Ocho, olf413, OtopLa, p115, p38c, pAbp,
pan, pbl, pds5, Pgd, ph-p, phtm, phyl, Pino, pnr, pnt, Ppa, ppl, Prx3, Psc, PsGEF, PSMG1, psq, Ptr, Pus1, PVRAP, pxb, pyd, Rab10, Rad23, Rad60,
ras, Rbfox1, rdx, Rfx, RhoGEF2, RhoGEF3, Rm62, robo2, Rph, RpL13A, Rpn1, Rpn6, RpS28a, RpS30, Rtnl1, run, ry, S, sca, ScpX, Scr, Sema2a, Septin5, seq, Set,
sfl, shn, sick, sim, sip3, sisA, siz, SKIP, Skp2, slam, Slimp, slmo, slp1, Smg5, smo, Smurf, SNCF, SNF4Agamma, SoxN, Sp1, Spec2, spo, spri, srw, Sry-alpha,
stg, stx, Su(H), Svil, Sys1, Taf4, Tailor, tal-1A, tal-2A, tal-3A, tal-AA, Tango5, tapas, term, TfAP-2, tkv, tld, toc, Tollo, Tom, tou, Tpi, trbl, tsg, tum,
tup, tutl, TwdlN, twi, twin, Txl, Uba3, Ubqn, uif, upd1, upSET, ush, vnd, Vps8, Vrp1, wac, wake, wat, wech, wntD, yellow-e2, yellow-e3, Yod1, Ype, Z600,
zen, zen2, ZnT63C

Targets from modENCODE-24-JAN-11,REDfly-18-JAN-11 (7):
- Kr (Kruppel)
- hb (hunchback)
- eve (even skipped)
- ems (empty spiracles)
- tll (tailless)
- kni (knirps)
- hry (hairy)

Transcription factor: bcd (bicoid)
